DVL1 (Homo sapiens): relations recorded in Comparative Toxicogenomics Database
Pathway Commons computed the links between genes from records about chemicals. Many just mean that two genes share a chemical or a treatment in the cited papers.

DVL1 is affected by 17beta-estradiol [PMID 22574217, 23019147]; 2,3,7,8-tetrachlorodibenzodioxine [PMID 21215274, 36370075]; 5-aza-2'-deoxycytidine [PMID 17891453]; CGP 52608 [PMID 28238834]; Nor-9-carboxy-delta9-THC [PMID 30521419]; Resveratrol [PMID 23557933]; acrylamide [PMID 32763439]; aflatoxin B1 [PMID 28458013]; all-trans-retinoic acid [PMID 15498508]; bisphenol A [PMID 30903817, 31601247]; carmustine [PMID 15980968]; cisplatin [PMID 27392435]; curcumin [PMID 19573523]; doxorubicin [PMID 29803840]; estrogen [PMID 18204794]; fulvestrant [PMID 31601247]; genistein [PMID 23019147]; malathion [PMID 18204794]; niclosamide [PMID 22576131]; parathion [PMID 18204794]; perfluorohexanesulfonic acid [PMID 25812627]; perfluorononanoic acid [PMID 25812627]; perfluorooctane-1-sulfonic acid [PMID 25812627]; perfluorooctanoic acid [PMID 25812627]; phenobarbital [PMID 19159669].
DVL1 is affected by proanthocyanidin [PMID 37551626]; rotenone [PMID 29955902]; silicon dioxide [PMID 25895662]; sunitinib [PMID 31533062]; tamibarotene [PMID 15498508]; trichostatin A [PMID 17891453]; valproic acid [PMID 29154799].
DVL1 is in a complex with RORA.